Pathway figure: Hyphal Development in Candida albicans Requires Two Temporally Linked Changes in Promoter Chromatin for Initiation and Maintenance
Paper: Hyphal Development in Candida albicans Requires Two Temporally Linked Changes in Promoter Chromatin for Initiation and Maintenance. Yang Lu, et al. PLoS Biol. 2011 Jul;9(7):e1001105. PMC3139633, F9
Possible Homo sapiens genes, matched automatically to the figure's text: NRG1

Caption: (A) Hyphal development in C. albicans requires two phases of sequential changes in the promoter chromatin of hypha-specific genes. Initiation requires a rapid but temporary disappearance of Nrg1 in response to the activation of the cAMP-PKA pathway, while the duration of hyphal development is under the regulation of the TOR pathway by controlling promoter access to Nrg1 through recruitment of Hda1. Black lines represent active regulatory relationships; grey lines represent relationships that are inactive. Dashed circles represent degraded proteins. (B) Hda1 is recruited only during the time period when Nrg1 is absent. This provides a mechanism for temporal integration of two major nutrient-sensing cell growth pathways in development.
